MNXR183883: (S)-nandinine synthase

Reaction: (S)-scoulerine + Reduced flavin + O2 = (S)-nandinine + Flavin + 2 H2O
Not balanced or not checked.
Compounds:
- (S)-scoulerine (MNXM1302; chebi:17129), C19H21NO4, charge 0, SMILES COC1=CC2=C(C=C1O)[C@@H]1CC3=C(CN1CC2)C(O)=C(OC)C=C3
- Reduced flavin (MNXM728242; seedM:cpd21035), C12H11N4O2*, charge 0, SMILES [*]N1C2=CC(C)=C(C)C=C2NC2C(=O)NC(=O)N=C21
- O2 (MNXM735438; chebi:15379), O2, charge 0, SMILES O=O
- (S)-nandinine (MNXM148578; chebi:132749), C19H19NO4, charge 0, SMILES COC1=C(O)C2=C(C=C1)C[C@H]1C3=C(C=C4OCOC4=C3)CCN1C2
- Flavin (MNXM729101; seedM:cpd11630), C12H9N4O2*, charge 0, SMILES [*]N1C2=CC(C)=C(C)C=C2N=C2C(=O)NC(=O)N=C21
- H2O (WATER; mnx:WATER), H2O, charge 0, SMILES [H]O[H]
EC numbers: 1.14.19.73 ((S)-nandinine synthase)

The same reaction in each source database:
- ModelSEED rxn41147: O2 + (S)-Scoulerine + Reduced flavin = 2 H2O + H+ + Flavin + (S)-nandinine
